Possible Homo sapiens genes, matched automatically to the figure's text: EGFR, TRADD, TRAF2, TRAF6, BAX, BCL2, BAD, CTNNB1, TBP, ELK1, ATF2, JUN

Caption: Wnt signaling plays central role in embryogenesis and human diseases including cancers. Wnt ligands to 7-transmembrane domain receptor Frizzled, which transactivates EGFR signaling by MMP-mediated release of soluble EGFR ligands. Activated EGFR transactivates β-catenin via receptor tyrosine kinase-PI3K/Akt pathway, and β-catenin also forms heterodimer with EGFR and further activate EGF pathway. Direct activation of EGFR utilizing EGF-family ligands induces CHI3L1 expression, which binds to a putative receptor on cell membrane and leads to PI3K-mediated phosphorylation of Akt followed by β-catenin transactivation. As shown in this figure, Wnt and EGFR pathways have been reported to closely interact in tumorigenesis by crosstalking and coactivating tumor progression. The activation of ASK1, following of TNF/TNFR1 and/or IL-1/IL-1R ligation, activates SAPK/JNK and MAPKp38 followed by increased production of MMPs and cytokines. NF-κB signal is also activated by TNF and IL-1, which is highly involved in the development of chronic colitis as well as colitis-associated cancer formation. The abbreviations used in this figure are: ASK-1, apoptosis signal-regulating kinase 1; ATF-2, activating transcription factor 2; BAD, Bcl2-antagonist of cell death; Bcl2, B-cell lymphoma 2; CHI3L1, chitinase 3-like-1; EGF, epidermal growth factor; Elk-1, Ets like gene 1; GSK3β, glycogen synthesis kinasse 3 beta, Lef-1/TCF, lymphoid enhancer-binding factor-1/Tcell factor; IKK, IκB kinase; IRAK, IL-1 receptor associated factor; LPR5/6, lipoprotein-related receptor 5 and 6; PI3K, phosphoinositide 3-kinase; SAPK/JNK, stress-activated protein kinase/c-Jun NH2-terminal kinase; TBP, TATA-binding protein; TNFR1; Tumor necrosis factor receptor 1; TRADD, TNF receptor 1-associated death domain; TRAF, TNF receptor associated factor.
Paper: Animal Models of Colitis-Associated Carcinogenesis. Manasa Kanneganti, et al. J Biomed Biotechnol. 2011;2011:342637. PMC3025384, F3
Pathway figure: Wnt signaling plays central role in embryogenesis and human diseases including cancers
